Regulated entity: IDH2
Type: protein
Organism: Homo sapiens
Identifier: P48735
Protein name: Isocitrate dehydrogenase [NADP], mitochondrial

Curated causal relations that act on it:
SIRT5 (NAD-dependent protein deacylase sirtuin-5, mitochondrial) up-regulates the activity of IDH2 by catalytic activity.
  Evidence (PMID 27113762; Homo sapiens): Here, we report that SIRT5 desuccinylates and deglutarylates isocitrate dehydrogenase 2 (IDH2) and glucose-6-phosphate dehydrogenase (G6PD), respectively, and thus activates both NADPH-producing enzymes.

D-threo-isocitrate(3-) (small molecule) up-regulates the activity of IDH2 by chemical activation.
  Evidence (PMID 32943735; Homo sapiens): Wild-type IDH1 and IDH2 catalyze the reaction by converting isocitrate and NADP+ into α-KG and CO2 with the concomitant generation of NADPH in the cytosol and mitochondrial matrix

SIRT3 (NAD-dependent protein deacetylase sirtuin-3, mitochondrial) up-regulates IDH2 by deacetylation at Lys413 (VESGAMTkDLAGCIH).
  Evidence (PMID 22416140; Homo sapiens): Site-specific, genetic incorporation of n(_)-acetyllysine into position 413 of idh2 revealed that acetylated idh2 displays a dramatic 44-fold loss in activity. Deacetylation by sirt3 fully restored maximum idh2 activity.

ACAT1 (Acetyl-CoA acetyltransferase, mitochondrial) down-regulates the activity of IDH2 by acetylation at Lys413 (VESGAMTkDLAGCIH).
  Evidence (PMID 34289383; Homo sapiens, acute myeloid leukemia cell): Mitochondrial acetyltransferase ACAT1 and deacetylase SIRT3 are responsible for acetylation and deacetylation, respectively, at K413 of mIDH2 K413 acetylation inhibits mIDH2 by simultaneously attenuating dimer formation from monomers and destabilizing dimers for conversion to monomers

CyclinA2/CDK2 (complex: CCNA2, CDK2) destabilizes IDH2 by phosphorylation at Thr197 (GTFKMVFtPKDGSGV).
  Evidence (PMID 34929314): During the cell cycle S phase, Cyclin A-CDK2 phosphorylates IDH1 on its Threonine 157 residue (Threonine 197 in IDH2) to facilitate its recognition and ubiquitination by Skp2 E3 ubiquitin, followed by degradation through 26S proteasome

FLT3 (Receptor-type tyrosine-protein kinase FLT3) down-regulates the activity of IDH2 by phosphorylation at Tyr107 (SALATQKySVAVKCA).
  Evidence (PMID 34289383; Homo sapiens, acute myeloid leukemia cell): FLT3 promotes mIDH2 acetylation through Y107 phosphorylation of mIDH2 that enhances ACAT1 recruitment,

GUCY1A2-B2 (complex: GUCY1B2, GUCY1A2) destabilizes IDH2 by ubiquitination; target modified by phosphorylation:Thr197.
  Evidence (PMID 34929314): During the cell cycle S phase, Cyclin A-CDK2 phosphorylates IDH1 on its Threonine 157 residue (Threonine 197 in IDH2) to facilitate its recognition and ubiquitination by Skp2 E3 ubiquitin, followed by degradation through 26S proteasome

SKP2 (S-phase kinase-associated protein 2) destabilizes IDH2 by ubiquitination; target modified by phosphorylation:Thr197.
  Evidence (PMID 34929314): During the cell cycle S phase, Cyclin A-CDK2 phosphorylates IDH1 on its Threonine 157 residue (Threonine 197 in IDH2) to facilitate its recognition and ubiquitination by Skp2 E3 ubiquitin, followed by degradation through 26S proteasome